Isopentenyl diphosphate biosynthesis via DXP pathway in Caulobacter sp. (strain K31)

Class: Isoprenoid biosynthesis

Sub-pathway: isopentenyl diphosphate from 1-deoxy-D-xylulose 5-phosphate
Step 3 of 6: 4-diphosphocytidyl-2-C-methyl-D-erythritol kinase, gene ispE (Caul_2169), UniProt B0T7V9, EC 2.7.1.148
  4-CDP-2-C-methyl-D-erythritol + ATP = 4-CDP-2-C-methyl-D-erythritol 2-phosphate + ADP + H(+) [RHEA:18437]
  Evidence for the pathway: by sequence model
